MNXR105945: Amino Acid-Polyamine-Organocation (APC)

Reaction: L-valine (MNXM199) [side 1] + L-ornithine (MNXM741175) [side 2] = L-valine (MNXM199) [side 2] + L-ornithine (MNXM741175) [side 1]
Mass and charge balanced. Transport between compartments.
Compounds:
- L-valine (MNXM199; chebi:57762), C5H11NO2, charge 0, SMILES CC(C)[C@H]([NH3+])C(=O)[O-]
- L-ornithine (MNXM741175; chebi:46911), C5H13N2O2, charge 1, SMILES [NH3+]CCC[C@H]([NH3+])C(=O)[O-]
EC numbers: 2.A.3.8.15

The same reaction in each source database:
- BiGG r2036 (Amino Acid-Polyamine-Organocation (APC)): Ornithine [cytosol] + L-Valine [extracellular] = L-Valine [cytosol] + Ornithine [extracellular]
- VMH r2036: Ornithine [extracellular] + L-valine [cytosol] => Ornithine [cytosol] + L-valine [extracellular]
